Reaction: 3alpha,12alpha-Dihydroxy-5beta-cholanate + thio-NAD+ <-> H+ + thio-NADH + 12alpha-Hydroxy-3-oxo-5beta-cholanate (SABIO-RK)

Comamonas testosteroni: 3alpha-hydroxysteroid dehydrogenase (B-specific) (EC 1.1.1.50), hsdA (P80702). Source: 3Alpha-hydroxysteroid dehydrogenase from Pseudomonas testosteroni: kinetic properties with NAD and its thionicotinamide analogue (PMID 234846).
  3alpha,12alpha-Dihydroxy-5beta-cholanate + thio-NAD+ => thio-NADH + H+ + 12alpha-Hydroxy-3-oxo-5beta-cholanate; rate law Ordered Bi Bi; pH 9.5, 25 °C; concentration(3alpha,12alpha-Dihydroxy-5beta-cholanate) 0 to 3.5e-05 M, Km(3alpha,12alpha-Dihydroxy-5beta-cholanate) 2.32e-05 M, concentration(thio-NAD+) 0.00017 M